SBML model, repository sybila/biodivine-boolean-models: Hmox1 pathway (part 2 of 2)

Organism: Homo sapiens

- dsDNA:AIM2 oligomer:ASC:Procaspase-1_complex: level 1 if csa87 = 1 and sa376 = 1; otherwise 0
   inputs: dsDNA:AIM2 oligomer:ASC_complex (activates), proCaspase-1 (activates)
   https://identifiers.org/reactome:R-HSA-844618.1
- Ferritin_complex: level 1 if sa144 = 1 or sa145 = 1; otherwise 0
   inputs: FTH1_rna (activates), FTL_rna (activates)
- ALB/BIL_complex: level 1 if sa32 = 1 and sa39 = 1; otherwise 0
   inputs: Bilirubin_simple_molecule (activates), ABCC1 (activates)
   https://identifiers.org/reactome:R-HSA-9661432.1 https://identifiers.org/reactome:R-HSA-9661405.1
- Caspase-1 Tetramer_complex: level 1 if csa94 = 1; otherwise 0
   inputs: CASP1(120-197):CASP1(317-404)_complex (activates)
   https://identifiers.org/reactome:R-HSA-448702.2
- CASP1(120-197):CASP1(317-404)_complex: level 1 if csa78 = 1 and sa381 = 1 or csa78 = 1 and sa381 = 1; otherwise 0
   inputs: NLRP3 elicitors:NLRP3 oligomer:ASC:Procaspase1_complex (activates), CTSG (activates)
   https://identifiers.org/reactome:R-HSA-448673.1 https://identifiers.org/reactome:R-HSA-448678.3 https://identifiers.org/reactome:R-HSA-448678.3
- Heme_simple_molecule_Cytosol: level 1 if sa23 = 1 and sa30 = 1; otherwise 0
   inputs: Heme_simple_molecule_Mitochondrial Matrix (activates), FLVCR1-2 (activates)
   https://identifiers.org/reactome:R-HSA-9661408.1
- Biliverdin_simple_molecule: level 1 if sa21 = 1 and sa24 = 1 and sa25 = 1 and sa168 = 1; otherwise 0
   inputs: Heme_simple_molecule_Cytosol (activates), O2_simple_molecule_Cytosol (sa24) (activates), NADPH_simple_molecule_Cytosol (sa25) (activates), HMOX1_Cytosol (sa168) (activates)
   https://identifiers.org/reactome:R-HSA-189398.2
- Heme_simple_molecule_Mitochondrial Matrix: level 1 if sa54 = 1 and sa55 = 1 and sa53 = 1 and sa56 = 0; otherwise 0
   inputs: PRIN9_simple_molecule_Mitochondrial Matrix (activates), Fe2+_ion_Mitochondrial Matrix (activates), FECH (activates), Pb2+_ion (inhibits)
   https://identifiers.org/reactome:R-HSA-189465.2
- H2O_simple_molecule_Cytosol (sa26): level 1 if sa21 = 1 and sa24 = 1 and sa25 = 1 and sa168 = 1; otherwise 0
   inputs: Heme_simple_molecule_Cytosol (activates), O2_simple_molecule_Cytosol (sa24) (activates), NADPH_simple_molecule_Cytosol (sa25) (activates), HMOX1_Cytosol (sa168) (activates)
   https://identifiers.org/reactome:R-HSA-189398.2
- NADP+_simple_molecule_Cytosol (sa27): level 1 if sa21 = 1 and sa24 = 1 and sa25 = 1 and sa168 = 1; otherwise 0
   inputs: Heme_simple_molecule_Cytosol (activates), O2_simple_molecule_Cytosol (sa24) (activates), NADPH_simple_molecule_Cytosol (sa25) (activates), HMOX1_Cytosol (sa168) (activates)
   https://identifiers.org/reactome:R-HSA-189398.2
- Fe2+_ion_Cytosol (sa28): level 1 if sa21 = 1 and sa24 = 1 and sa25 = 1 and sa168 = 1 or sa162 = 1 and sa164 = 1 or sa240 = 1; otherwise 0
   inputs: Heme_simple_molecule_Cytosol (activates), O2_simple_molecule_Cytosol (sa24) (activates), NADPH_simple_molecule_Cytosol (sa25) (activates), HMOX1_Cytosol (sa168) (activates), Fe2+_ion_default_compartment (sa162) (activates), SLC11A2 (activates), Fe2+_ion_Cytosol (sa240) (activates)
   https://identifiers.org/reactome:R-HSA-189398.2 https://identifiers.org/reactome:R-HSA-435349.1
- HMOX1_Cytosol (sa29): level 1 if sa50 = 1; otherwise 0
   inputs: HMOX1_rna (activates)
- CO_simple_molecule: level 1 if sa21 = 1 and sa24 = 1 and sa25 = 1 and sa168 = 1; otherwise 0
   inputs: Heme_simple_molecule_Cytosol (activates), O2_simple_molecule_Cytosol (sa24) (activates), NADPH_simple_molecule_Cytosol (sa25) (activates), HMOX1_Cytosol (sa168) (activates)
   https://identifiers.org/reactome:R-HSA-189398.2
- Bilirubin_simple_molecule: level 1 if (sa36 = 1 or csa21 = 1) and sa22 = 1 and sa33 = 1; otherwise 0
   inputs: Biliverdin_simple_molecule (activates), NADPH_simple_molecule_Cytosol (sa33) (activates), BLVRB (activates), BLVRA:Zn2+_complex (activates)
   https://identifiers.org/reactome:R-HSA-189384.4
- NADP+_simple_molecule_Cytosol (sa34): level 1 if (sa36 = 1 or csa21 = 1) and sa22 = 1 and sa33 = 1; otherwise 0
   inputs: Biliverdin_simple_molecule (activates), NADPH_simple_molecule_Cytosol (sa33) (activates), BLVRB (activates), BLVRA:Zn2+_complex (activates)
   https://identifiers.org/reactome:R-HSA-189384.4
- BLVRB: level 1 if sa151 = 1; otherwise 0
   inputs: BLVRB_rna (activates)
- ABCC1: level 1 if sa171 = 1; otherwise 0
   inputs: Orf9c (activates)
- NRF2_phosphorylated_Nucleus: level 1 if sa3 = 1; otherwise 0
   inputs: NRF2_phosphorylated_Cytosol (activates)
   PMID 12198130
- BACH1: level 1 if sa48 = 0; otherwise 0
   inputs: miRNA-155_rna (inhibits)
   PMID 28082120, PMID 21982894
- HMOX1_rna: level 1 if csa2 = 1 and csa4 = 0; otherwise 0
   inputs: Nrf2/Maf_complex (activates), BACH1/Maf_complex (inhibits)
   PMID 10473555, PMID 31827672, PMID 30692038, PMID 29717933
- FECH: level 1 if sa147 = 1; otherwise 0
   inputs: FECH_rna (activates)
- PRIN9_simple_molecule_Mitochondrial Matrix: level 1 if sa117 = 1; otherwise 0
   inputs: PRIN9_simple_molecule_Mitochondrion (activates)
   https://identifiers.org/reactome:R-HSA-189457.2
- H+_ion_Mitochondrial Matrix (sa57): level 1 if sa54 = 1 and sa55 = 1 and sa53 = 1 and sa56 = 0; otherwise 0
   inputs: PRIN9_simple_molecule_Mitochondrial Matrix (activates), Fe2+_ion_Mitochondrial Matrix (activates), FECH (activates), Pb2+_ion (inhibits)
   https://identifiers.org/reactome:R-HSA-189465.2
- dALA_simple_molecule_Mitochondrial Matrix: level 1 if sa65 = 1 and sa68 = 1 and sa67 = 1 and csa5 = 1 and sa23 = 0 and sa20 = 0; otherwise 0
   inputs: SUCC-CoA_simple_molecule (activates), Gly_simple_molecule (activates), H+_ion_Mitochondrial Matrix (sa67) (activates), ALAS1:ALAS2_complex (activates), Heme_simple_molecule_Mitochondrial Matrix (inhibits), Panhematin_drug (inhibits)
   PMID 25446301
   https://identifiers.org/reactome:R-HSA-189442.3
- CO2_simple_molecule_Mitochondrial Matrix: level 1 if sa65 = 1 and sa68 = 1 and sa67 = 1 and csa5 = 1 and sa23 = 0 and sa20 = 0; otherwise 0
   inputs: SUCC-CoA_simple_molecule (activates), Gly_simple_molecule (activates), H+_ion_Mitochondrial Matrix (sa67) (activates), ALAS1:ALAS2_complex (activates), Heme_simple_molecule_Mitochondrial Matrix (inhibits), Panhematin_drug (inhibits)
   PMID 25446301
   https://identifiers.org/reactome:R-HSA-189442.3
- CoA-SH_simple_molecule: level 1 if sa65 = 1 and sa68 = 1 and sa67 = 1 and csa5 = 1 and sa23 = 0 and sa20 = 0; otherwise 0
   inputs: SUCC-CoA_simple_molecule (activates), Gly_simple_molecule (activates), H+_ion_Mitochondrial Matrix (sa67) (activates), ALAS1:ALAS2_complex (activates), Heme_simple_molecule_Mitochondrial Matrix (inhibits), Panhematin_drug (inhibits)
   PMID 25446301
   https://identifiers.org/reactome:R-HSA-189442.3
- dALA_simple_molecule_Cytosol: level 1 if sa69 = 1; otherwise 0
   inputs: dALA_simple_molecule_Mitochondrial Matrix (activates)
   https://identifiers.org/reactome:R-HSA-189456.2
- PBG_simple_molecule: level 1 if sa72 = 1 and csa14 = 1; otherwise 0
   inputs: dALA_simple_molecule_Cytosol (activates), ALAD:Zn2+_complex (activates)
   https://identifiers.org/reactome:R-HSA-189439.2
- H2O_simple_molecule_Cytosol (sa103): level 1 if sa72 = 1 and csa14 = 1; otherwise 0
   inputs: dALA_simple_molecule_Cytosol (activates), ALAD:Zn2+_complex (activates)
   https://identifiers.org/reactome:R-HSA-189439.2
- H+_ion_Cytosol (sa104): level 1 if sa72 = 1 and csa14 = 1; otherwise 0
   inputs: dALA_simple_molecule_Cytosol (activates), ALAD:Zn2+_complex (activates)
   https://identifiers.org/reactome:R-HSA-189439.2
- HMBL_simple_molecule: level 1 if sa101 = 1 and sa106 = 1 and csa15 = 1; otherwise 0
   inputs: PBG_simple_molecule (activates), H2O_simple_molecule_Cytosol (sa106) (activates), HMBS:DIPY_complex (activates)
   https://identifiers.org/reactome:R-HSA-189406.2
- NH4+_ion: level 1 if sa101 = 1 and sa106 = 1 and csa15 = 1; otherwise 0
   inputs: PBG_simple_molecule (activates), H2O_simple_molecule_Cytosol (sa106) (activates), HMBS:DIPY_complex (activates)
   https://identifiers.org/reactome:R-HSA-189406.2
- URO3_simple_molecule: level 1 if sa105 = 1 and sa112 = 1; otherwise 0
   inputs: HMBL_simple_molecule (activates), UROS (activates)
   https://identifiers.org/reactome:R-HSA-189488.1
- COPRO3_simple_molecule_Cytosol: level 1 if sa111 = 1 and sa114 = 1; otherwise 0
   inputs: URO3_simple_molecule (activates), UROD (activates)
   https://identifiers.org/reactome:R-HSA-189425.1
- COPRO3_simple_molecule_Mitochondrion: level 1 if sa113 = 1; otherwise 0
   inputs: COPRO3_simple_molecule_Cytosol (activates)
   https://identifiers.org/reactome:R-HSA-189467.2
- PPGEN9_simple_molecule: level 1 if sa115 = 1 and sa121 = 1 and sa118 = 1; otherwise 0
   inputs: COPRO3_simple_molecule_Mitochondrion (activates), O2_simple_molecule_Mitochondrion (sa121) (activates), CPOX (activates)
   https://identifiers.org/reactome:R-HSA-189421.1
- PRIN9_simple_molecule_Mitochondrion: level 1 if sa116 = 1 and sa124 = 1 and csa17 = 1; otherwise 0
   inputs: PPGEN9_simple_molecule (activates), O2_simple_molecule_Mitochondrion (sa124) (activates), PPO:FAD_complex (activates)
   https://identifiers.org/reactome:R-HSA-189423.1
- CO2_simple_molecule_Mitochondrion: level 1 if sa115 = 1 and sa121 = 1 and sa118 = 1; otherwise 0
   inputs: COPRO3_simple_molecule_Mitochondrion (activates), O2_simple_molecule_Mitochondrion (sa121) (activates), CPOX (activates)
   https://identifiers.org/reactome:R-HSA-189421.1
- H2O2_simple_molecule_Mitochondrion (sa123): level 1 if sa115 = 1 and sa121 = 1 and sa118 = 1; otherwise 0
   inputs: COPRO3_simple_molecule_Mitochondrion (activates), O2_simple_molecule_Mitochondrion (sa121) (activates), CPOX (activates)
   https://identifiers.org/reactome:R-HSA-189421.1
- H2O2_simple_molecule_Mitochondrion (sa125): level 1 if sa116 = 1 and sa124 = 1 and csa17 = 1; otherwise 0
   inputs: PPGEN9_simple_molecule (activates), O2_simple_molecule_Mitochondrion (sa124) (activates), PPO:FAD_complex (activates)
   https://identifiers.org/reactome:R-HSA-189423.1
- Ferroptosis_phenotype: level 1 if sa130 = 1; otherwise 0
   inputs: Lipid Peroxide_simple_molecule (activates)
   PMID 26794443, PMID 30692038
- Lipid Peroxide_simple_molecule: level 1 if sa128 = 1 and sa165 = 1; otherwise 0
   inputs: Poly-unsaturated fatty acid_simple_molecule (activates), Reactive Oxygen Species_simple_molecule_Cytosol (sa165) (activates)
   PMID 26794443, PMID 30692038
- Fe2+_ion_default_compartment (sa135): level 1 if sa28 = 1 and csa12 = 1 or sa28 = 1 and csa22 = 1; otherwise 0
   inputs: Fe2+_ion_Cytosol (sa28) (activates), SLC40A1:CP:Cu2+_complex (activates), SLC40A1:HEPH:Cu2+_complex (activates)
   https://identifiers.org/reactome:R-HSA-904830.1 https://identifiers.org/reactome:R-HSA-442368.2
- Fe3+_ion_default_compartment: level 1 if sa135 = 1 and sa156 = 1 and sa157 = 1 and csa12 = 1 or sa135 = 1 and sa212 = 1 and sa213 = 1 and csa22 = 1; otherwise 0
   inputs: Fe2+_ion_default_compartment (sa135) (activates), O2_simple_molecule_default_compartment (sa156) (activates), H+_ion_default_compartment (sa157) (activates), SLC40A1:CP:Cu2+_complex (activates), H+_ion_default_compartment (sa212) (activates), O2_simple_molecule_default_compartment (sa213) (activates), SLC40A1:HEPH:Cu2+_complex (activates)
   https://identifiers.org/reactome:R-HSA-917891.2 https://identifiers.org/reactome:R-HSA-917933.2
- SLC40A1_rna: level 1 if sa43 = 1; otherwise 0
   inputs: NRF2_phosphorylated_Nucleus (activates)
   PMID 30692038
   PMID: 21303654 PMID: 30692038
- FTH1_rna: level 1 if sa43 = 1; otherwise 0
   inputs: NRF2_phosphorylated_Nucleus (activates)
   PMID 30692038
- FTL_rna: level 1 if sa43 = 1; otherwise 0
   inputs: NRF2_phosphorylated_Nucleus (activates)
   PMID 30692038
- FECH_rna: level 1 if sa43 = 1; otherwise 0
   inputs: NRF2_phosphorylated_Nucleus (activates)
   PMID 30692038, PMID 23766848
- BLVRA_rna: level 1 if sa43 = 1; otherwise 0
   inputs: NRF2_phosphorylated_Nucleus (activates)
   PMID 30692038
- BLVRB_rna: level 1 if sa43 = 1; otherwise 0
   inputs: NRF2_phosphorylated_Nucleus (activates)
   PMID 30692038
- Fe(3+)O(OH)_simple_molecule: level 1 if sa28 = 1 and sa136 = 1 and sa137 = 1 and csa11 = 1; otherwise 0
   inputs: Fe2+_ion_Cytosol (sa28) (activates), O2_simple_molecule_Cytosol (sa136) (activates), H+_ion_Cytosol (sa137) (activates), Ferritin_complex (activates)
   https://identifiers.org/reactome:R-HSA-1562626.1
- H2O_simple_molecule_default_compartment (sa158): level 1 if sa135 = 1 and sa156 = 1 and sa157 = 1 and csa12 = 1; otherwise 0
   inputs: Fe2+_ion_default_compartment (sa135) (activates), O2_simple_molecule_default_compartment (sa156) (activates), H+_ion_default_compartment (sa157) (activates), SLC40A1:CP:Cu2+_complex (activates)
   https://identifiers.org/reactome:R-HSA-917891.2
- Fe2+_ion_default_compartment (sa162): level 1 if sa138 = 1 and sa195 = 1 and csa13 = 1; otherwise 0
   inputs: Fe3+_ion_default_compartment (activates), e-_ion_default_compartment (activates), CYBRD1:Heme_complex (activates)
   https://identifiers.org/reactome:R-HSA-917805.3
- Reactive Oxygen Species_simple_molecule_Cytosol (sa165): level 1 if sa28 = 1; otherwise 0
   inputs: Fe2+_ion_Cytosol (sa28) (activates)
   PMID 26794443, PMID 30692038
- Lipid alcohol_simple_molecule: level 1 if sa130 = 1 and sa167 = 1; otherwise 0
   inputs: Lipid Peroxide_simple_molecule (activates), GPX4 (activates)
   PMID 26794443, PMID 30692038
- HMOX1_Cytosol (sa168): level 1 if sa29 = 1 and sa169 = 1; otherwise 0
   inputs: HMOX1_Cytosol (sa29) (activates), SARS-CoV-2 Orf3a (activates)
   Could not find this site in identifiers.org. This interaction is described in the Gordon et.al. preprint. https://www.biorxiv.org/content/10.1101/2020.03.22.002386v3
- NRF2_phosphorylated_Cytosol: level 1 if sa6 = 1 and sa190 = 1; otherwise 0
   inputs: NRF2_empty (activates), PKC (activates)
   PMID 31692987, PMID 12198130
- Heme_simple_molecule_default_compartment: level 1 if sa21 = 1 and sa196 = 1 or sa21 = 1 and sa206 = 1 and sa203 = 1 and sa198 = 1; otherwise 0
   inputs: Heme_simple_molecule_Cytosol (activates), FLVCR1-1 (activates), H2O_simple_molecule_Cytosol (sa206) (activates), ATP_simple_molecule (activates), ABCG2 (activates)
   https://identifiers.org/reactome:R-HSA-917892.2 https://identifiers.org/reactome:R-HSA-917979.2
- ADP_simple_molecule: level 1 if sa21 = 1 and sa206 = 1 and sa203 = 1 and sa198 = 1; otherwise 0
   inputs: Heme_simple_molecule_Cytosol (activates), H2O_simple_molecule_Cytosol (sa206) (activates), ATP_simple_molecule (activates), ABCG2 (activates)
   https://identifiers.org/reactome:R-HSA-917979.2
- Pi_simple_molecule: level 1 if sa21 = 1 and sa206 = 1 and sa203 = 1 and sa198 = 1; otherwise 0
   inputs: Heme_simple_molecule_Cytosol (activates), H2O_simple_molecule_Cytosol (sa206) (activates), ATP_simple_molecule (activates), ABCG2 (activates)
   https://identifiers.org/reactome:R-HSA-917979.2
- H2O_simple_molecule_default_compartment (sa211): level 1 if sa135 = 1 and sa212 = 1 and sa213 = 1 and csa22 = 1; otherwise 0
   inputs: Fe2+_ion_default_compartment (sa135) (activates), H+_ion_default_compartment (sa212) (activates), O2_simple_molecule_default_compartment (sa213) (activates), SLC40A1:HEPH:Cu2+_complex (activates)
   https://identifiers.org/reactome:R-HSA-917933.2
- Transferrin: level 1 if csa31 = 1; otherwise 0
   inputs: TFRC:TF_complex_Cytosol (activates)
   https://identifiers.org/reactome:R-HSA-917839.1
- Fe3+_ion_Endosome Lumen: level 1 if csa29 = 1; otherwise 0
   inputs: TFRC:holoTF_complex_Endosome Lumen (activates)
   https://identifiers.org/reactome:R-HSA-917835.1
- Fe2+_ion_Endosome Lumen: level 1 if sa229 = 1 and sa242 = 1 and sa243 = 1; otherwise 0
   inputs: Fe3+_ion_Endosome Lumen (activates), e-_ion_Endosome Lumen (activates), STEAP3 (activates)
   https://identifiers.org/reactome:R-HSA-917811.1
- Fe2+_ion_Cytosol (sa240): level 1 if sa238 = 1 and sa241 = 1; otherwise 0
   inputs: Fe2+_ion_Endosome Lumen (activates), MCOLN1 (activates)
   https://identifiers.org/reactome:R-HSA-917936.1
- NRF2_ubiquitinated: level 1 if csa10 = 1; otherwise 0
   inputs: Ubiquitin Ligase Complex_complex_Cytosol (csa10) (activates)
- NLRP3: level 1 if sa367 = 1; otherwise 0
   inputs: NLRP3_rna (activates)
   https://identifiers.org/reactome:R-HSA-9603905.2
- TXNIP: level 1 if csa68 = 1; otherwise 0
   inputs: Oxidized thioredoxin:TXNIP_complex (activates)
   https://identifiers.org/reactome:R-HSA-1250253.2
- 2xHC-TXN: level 1 if csa68 = 1 or sa364 = 1 and sa493 = 1; otherwise 0
   inputs: Oxidized thioredoxin:TXNIP_complex (activates), TXN (activates), Reactive Oxygen Species_simple_molecule_Cytosol (sa493) (activates)
   https://identifiers.org/reactome:R-HSA-1250253.2 https://identifiers.org/reactome:R-HSA-1250280.1
- NLRP3_rna: level 1 if csa101 = 1; otherwise 0
   inputs: Nf-KB Complex_complex (activates)
   https://identifiers.org/reactome:R-HSA-9603905.2
- CASP1(1-119): level 1 if csa78 = 1 and sa381 = 1; otherwise 0
   inputs: NLRP3 elicitors:NLRP3 oligomer:ASC:Procaspase1_complex (activates), CTSG (activates)
   https://identifiers.org/reactome:R-HSA-448678.3
- CASP1(298-316): level 1 if csa78 = 1 and sa381 = 1; otherwise 0
   inputs: NLRP3 elicitors:NLRP3 oligomer:ASC:Procaspase1_complex (activates), CTSG (activates)
   https://identifiers.org/reactome:R-HSA-448678.3
- proIL-1B(1-116): level 1 if sa462 = 1 and csa93 = 1; otherwise 0
   inputs: proIL-1B (activates), Caspase-1 Tetramer_complex (activates)
   https://identifiers.org/reactome:R-HSA-448703.4
- proIL-18(1-36): level 1 if sa463 = 1 and csa93 = 1; otherwise 0
   inputs: proIL-18 (activates), Caspase-1 Tetramer_complex (activates)
   https://identifiers.org/reactome:R-HSA-448703.4
- IL-1B_Cytosol: level 1 if sa462 = 1 and csa93 = 1; otherwise 0
   inputs: proIL-1B (activates), Caspase-1 Tetramer_complex (activates)
   https://identifiers.org/reactome:R-HSA-448703.4
- IL-18_Cytosol: level 1 if sa463 = 1 and csa93 = 1; otherwise 0
   inputs: proIL-18 (activates), Caspase-1 Tetramer_complex (activates)
   https://identifiers.org/reactome:R-HSA-448703.4
- IL-1B_default_compartment: level 1 if sa464 = 1; otherwise 0
   inputs: IL-1B_Cytosol (activates)
   https://identifiers.org/reactome:R-HSA-449058.1
- IL-18_default_compartment: level 1 if sa465 = 1; otherwise 0
   inputs: IL-18_Cytosol (activates)
   https://identifiers.org/reactome:R-HSA-449058.1
- Reactive Oxygen Species_simple_molecule_Cytosol (sa524): level 1 if sa31 = 0; otherwise 0
   inputs: CO_simple_molecule (inhibits)
   PMID 28356568, PMID 25770182